MNXR202306: reaction in the MetaNetX namespace

Reaction: plasmodiophorol B (MNXM1130462) = (13S)-hydroperoxy-(9Z,11E,15Z)-octadecatrienoate (MNXM732341)
Mass and charge balanced.
Compounds:
- plasmodiophorol B (MNXM1130462; chebi:194367), C18H29O4, charge -1, SMILES CC[C@@H]1O[C@@H]2[C@@H](/C=C\CCCCCCCC(=O)[O-])[C@H]1C[C@H]2O
- (13S)-hydroperoxy-(9Z,11E,15Z)-octadecatrienoate (MNXM732341; chebi:58757), C18H29O4, charge -1, SMILES CC/C=C\C[C@@H](/C=C/C=C\CCCCCCCC(=O)[O-])OO

The same reaction in each source database:
- Rhea 75607: (13S)-hydroperoxy-(9Z,11E,15Z)-octadecatrienoate = plasmodiophorol B
